(GalNAc)3 (GlcNAc)5 (LFuc)1 (Man)3
KEGG glycan G01809

[Properties]
- Mass: 2276.1
- Composition: (GalNAc)3 (GlcNAc)5 (LFuc)1 (Man)3

[Classification]
- Glycan epitopes [br08111.html]

[Cross-references]
- CCSD
- GlyTouCan: G71320DE
- JCGGDB: JCGG-STR008992
